Organism: Homo sapiens

Regulation collected from pathway and interaction resources:
1. TXN (Thioredoxin) activates [this gene product] [NRF2ome, Wang; PMID 20347035]
2. Signalling regulators without a cited paper, each activates [this gene product]: EGLN2 [KEGG]
3. Signalling regulators without a cited paper, each inhibits [this gene product]: SIRT6 [KEGG]; TP53 [Wang]
4. Signalling regulators without a cited paper, each acts on [this gene product]: TGFBR1 [PhosphoPoint]
5. HIF1A (Hypoxia-inducible factor 1-alpha) induces transcription of [this gene product] [TRRUST, DoRothEA confidence D; PMID 18842833, 19091749]
6. AR (Androgen receptor) regulates transcription of [this gene product] [HTRIdb; PMID 20610535]
7. FOXP3 (Forkhead box protein P3) regulates transcription of [this gene product] [HTRIdb; PMID 20554955]
8. hsa-miR-106a targets the mRNA of [this gene product] [ncRDeathDB; PMID 25714014]
9. hsa-miR-106b targets the mRNA of [this gene product] [miRTarBase; PMID 25714014]
10. hsa-miR-186 targets the mRNA of [this gene product] [miRTarBase; PMID 27159677]
11. hsa-miR-199b-5p targets the mRNA of [this gene product] [miRTarBase; PMID 23594994]
12. hsa-miR-21 targets the mRNA of [this gene product] [miRTarBase; PMID 24983504]
13. Binding partners, no direction known: ATXN1 [HPRD, SPIKE; PMID 16713569]; BNIP3 [KEGG]; BNIP3L [KEGG]; CD274 [KEGG]; CIC [HPRD, Lit-BM-17, SPIKE; PMID 16713569]; DDX25 [KEGG]; EPO [KEGG]; HK1 [KEGG]; HTT [HINT, HPRD, Lit-BM-17; PMID 24412394, 9700202, 17500595]; LDHAL6A [KEGG]; NFATC1 [KEGG]; NFKB1 [KEGG]; PDK1 [KEGG]; PFKL [KEGG]; PGAM1 [KEGG]; PGAM4 [KEGG]; PKM [KEGG]; POLR2A [SPIKE; PMID 12381723]; [this gene product] [HINT, HPRD; PMID 16118227, 27571355, 9700202]; SLC2A1 [KEGG]; SMAD3 [InnateDB, Lit-BM-17; PMID 21988832]; STAT3 [KEGG]; THRB [KEGG]; TRB [KEGG]; TRB [KEGG]; VEGFA [KEGG]

Intercellular roles and location: intracellular, receptor

Target: SETD2
Identifier: Q9BYW2
Protein name: Histone-lysine N-methyltransferase SETD2